Transcription factor: Pcbp2 (poly(rC) binding protein 2)
Species: Mus musculus
Database: TRRUST v2
Content: regulatory links found by sentence-based text mining and checked by hand

Targets, direction not stated (1):
- Trp53 (transformation related protein 53): PMID 22198284
